Breast cancer early detection: a phased approach to implementation
Breast cancer early detection: a phased approach to implementation. Ophira Ginsburg, et al. Cancer. ;126(Suppl 10):2379-2393. PMC7237065, F5

Universal patient pathway for breast cancer management in three sequential intervals of care (Patient Interval, Diagnostic Interval, and Treatment Interval) highlighting the Patient and Diagnostic Intervals of care. The Patient Interval begins with the onset of clinical symptoms or an abnormal screening exam and extends to the time the patient presents for diagnostic work-up of a recognized or suspected breast abnormality. During the Diagnostic Interval, the identified breast abnormality undergoes a ‘triple test’ work-up based on clinical evaluation, imaging and tissue sampling to achieve a definitive benign or malignant diagnosis. The health system should endeavor to complete the diagnostic work-up within a 60 day (2 month) period, because worsened survival outcomes can result from diagnostic delays extending significantly beyond 3 months.
